Reaction: L-Glutamate 5-semialdehyde + NADP+ + H2O <=> L-Glutamate + NADPH + H+
KEGG reaction R13148

Equation
L-Glutamate 5-semialdehyde + NADP+ + H2O <=> L-Glutamate + NADPH + H+

Compounds
* H2O (C00001, H2O)
* NADPH (C00005, C21H30N7O17P3)
* NADP+ (C00006, C21H29N7O17P3)
* L-Glutamate (C00025, C5H9NO4)
* H+ (C00080, H)
* L-Glutamate 5-semialdehyde (C01165, C5H9NO3)

Substrate-product pairs
* L-Glutamate / L-Glutamate 5-semialdehyde (RC00080)

Pathways
* Arginine and proline metabolism (map00330)
* Metabolic pathways (map01100)

Modules
* Proline degradation, proline => glutamate (M00970)

Enzymes
* 1.5.1.13 Transferred to (EC 1.2.1.88)

Orthologs
* 1-pyrroline-5-carboxylate dehydrogenase (K00294): human ALDH4A1; budding yeast PUT2; Arabidopsis ALDH12A1
* RHH-type transcriptional regulator, proline utilization regulon repressor / proline dehydrogenase / delta 1-pyrroline-5-carboxylate dehydrogenase (putA, K13821): E. coli putA

Comment
* the second step of two-step reaction (see R00708, R03314+R13148)
* following after R03314

Cross-references
* RHEA: 68415
